Pathway figure: Differentially expressed genes of the gibberellin synthesis pathway
Paper: Transcriptome Analysis Reveals a Potential Role of Benzoxazinoid in Regulating Stem Elongation in the Wheat Mutant qd. Daxing Xu, et al. Front Genet. 2021;12:623861. PMC7900560, F9
Candidate Homo sapiens genes, from OCR of the figure and alias matching: LGALS4, DES, GAS1, GAST

Caption: Differentially expressed genes of the gibberellin synthesis pathway. The boxes filled with green represent enzymes containing significantly downregulated DEGs in qd. The box filled with blue represents the enzymes that contained significantly upregulated and downregulated DEGs in qd.
